Curated chemical-gene interactions, Comparative Toxicogenomics Database
Organism: Homo sapiens

The compound results in decreased expression of mRNA:
- ANG, CD163, CD34, CD68, CEBPA, CTSS, FABP4, MRC1, PPARG, VEGFA (PMID 22768174)
- CXADR (PMID 20392896)

The compound results in decreased activity of protein:
- ABCB4, SLC10A1, SLCO1B1, SLCO1B3, UGT2B7 (PMID 39023798)

The compound results in decreased expression of protein:
- APCS (PMID 16129801)
- CXADR (PMID 20392896)
- NPPB (PMID 12417542)
- TGFB1 (PMID 17680535)

The compound results in increased expression of protein:
- AGT (PMID 10082498)
- SLC22A8 (PMID 36464070)

The compound results in increased expression of protein modified form:
- AGT (PMID 12676074)

The compound results in decreased export of protein:
- ALB (PMID 17664856)

Interactions in context:
- the compound inhibits the reaction [AGT protein results in increased expression of ADAMTS1 mRNA] (PMID 19225232)
- [benazepril co-treated with the compound] results in decreased expression of AGT protein modified form (PMID 12676074)
- [the compound co-treated with benidipine] inhibits the reaction [AGT protein results in increased abundance of Aldosterone] (PMID 18331727)
- [the compound co-treated with Simvastatin] inhibits the reaction [AGT protein results in increased expression of KLF10 mRNA] (PMID 19225232)
- [the compound co-treated with Simvastatin] inhibits the reaction [Glucose promotes the reaction [AGT protein results in increased expression of CCL2 mRNA]] (PMID 19225232)
- [the compound co-treated with Simvastatin] inhibits the reaction [Glucose promotes the reaction [AGT protein results in increased expression of LIF mRNA]] (PMID 19225232)
- the compound inhibits the reaction [AGT protein affects the localization of STAT1 protein] (PMID 12846741)
- the compound inhibits the reaction [AGT protein affects the localization of STAT3 protein] (PMID 12846741)
- the compound inhibits the reaction [AGT protein results in decreased expression of APOE protein] (PMID 17785354)
- the compound inhibits the reaction [AGT protein results in decreased expression of BMP4 mRNA] (PMID 19225232)
- the compound inhibits the reaction [AGT protein results in decreased expression of CDKN1B mRNA] (PMID 19225232)
- the compound inhibits the reaction [AGT protein results in decreased expression of FZD2 mRNA] (PMID 19225232)
- the compound inhibits the reaction [AGT protein results in decreased expression of ID2 mRNA] (PMID 19225232)
- the compound inhibits the reaction [AGT protein results in decreased expression of IER2 mRNA] (PMID 19225232)
- the compound inhibits the reaction [AGT protein results in decreased expression of MN1 mRNA] (PMID 19225232)
- the compound inhibits the reaction [AGT protein results in decreased expression of PPP1R3C mRNA] (PMID 19225232)
- the compound inhibits the reaction [AGT protein results in increased abundance of Aldosterone] (PMID 18331727)
- the compound inhibits the reaction [AGT protein results in increased activity of STAT1 protein] (PMID 12846741)
- the compound inhibits the reaction [AGT protein results in increased activity of STAT3 protein] (PMID 12846741)
- the compound inhibits the reaction [AGT protein results in increased expression of CCL2 mRNA] (PMID 16705055, 19225232)
- the compound inhibits the reaction [AGT protein results in increased expression of CCL2 protein] (PMID 16705055)
- the compound inhibits the reaction [AGT protein results in increased expression of CYBB mRNA] (PMID 15643130)
- the compound inhibits the reaction [AGT protein results in increased expression of CYBB protein] (PMID 15643130)
- the compound inhibits the reaction [AGT protein results in increased expression of DUSP5 mRNA] (PMID 19225232)
- the compound inhibits the reaction [AGT protein results in increased expression of DYRK2 mRNA] (PMID 19225232)
- the compound inhibits the reaction [AGT protein results in increased expression of EGR1 mRNA] (PMID 19225232)
- the compound inhibits the reaction [AGT protein results in increased expression of FGF5 mRNA] (PMID 19225232)
- the compound inhibits the reaction [AGT protein results in increased expression of FILIP1L mRNA] (PMID 19225232)
- the compound inhibits the reaction [AGT protein results in increased expression of FOSL1 mRNA] (PMID 19225232)
- the compound inhibits the reaction [AGT protein results in increased expression of HBEGF mRNA] (PMID 19225232)
- the compound inhibits the reaction [AGT protein results in increased expression of HDAC9 mRNA] (PMID 19225232)
- the compound inhibits the reaction [AGT protein results in increased expression of HIVEP1 mRNA] (PMID 19225232)
- the compound inhibits the reaction [AGT protein results in increased expression of IER3 mRNA] (PMID 19225232)
- the compound inhibits the reaction [AGT protein results in increased expression of INHBA mRNA] (PMID 19225232)
- the compound inhibits the reaction [AGT protein results in increased expression of KDR mRNA] (PMID 15005273)
- the compound inhibits the reaction [AGT protein results in increased expression of KLF10 mRNA] (PMID 19225232)
- the compound inhibits the reaction [AGT protein results in increased expression of KLF9 mRNA] (PMID 19225232)
- the compound inhibits the reaction [AGT protein results in increased expression of LIF mRNA] (PMID 19225232)
- the compound inhibits the reaction [AGT protein results in increased expression of MAFF mRNA] (PMID 19225232)
- the compound inhibits the reaction [AGT protein results in increased expression of NFIL3 mRNA] (PMID 19225232)
- the compound inhibits the reaction [AGT protein results in increased expression of NUP98 mRNA] (PMID 19225232)
- the compound inhibits the reaction [AGT protein results in increased expression of PLAUR mRNA] (PMID 19225232)
- the compound inhibits the reaction [AGT protein results in increased expression of PTGS2 mRNA] (PMID 19225232)
- the compound inhibits the reaction [AGT protein results in increased expression of RCAN1 mRNA] (PMID 19225232)
- the compound inhibits the reaction [AGT protein results in increased expression of RGS3 mRNA] (PMID 19225232)
- the compound inhibits the reaction [AGT protein results in increased expression of SLC25A32 mRNA] (PMID 19225232)
- the compound inhibits the reaction [AGT protein results in increased expression of SNN mRNA] (PMID 19225232)
- the compound inhibits the reaction [AGT protein results in increased expression of SPRY2 mRNA] (PMID 19225232)
- the compound inhibits the reaction [AGT protein results in increased expression of TGIF1 mRNA] (PMID 19225232)
- the compound inhibits the reaction [AGT protein results in increased expression of TIMP1 mRNA] (PMID 12846741)
- the compound inhibits the reaction [AGT protein results in increased expression of TIMP1 protein] (PMID 12846741)
- the compound inhibits the reaction [AGT protein results in increased phosphorylation of STAT1 protein] (PMID 12846741)
- the compound inhibits the reaction [AGT protein results in increased phosphorylation of STAT3 protein] (PMID 12846741)
- the compound inhibits the reaction [AGT protein results in increased secretion of SERPINE1 protein] (PMID 11244025)
- the compound inhibits the reaction [benazepril results in decreased expression of AGT protein] (PMID 18390891)
- the compound inhibits the reaction [Glucose promotes the reaction [AGT protein results in increased expression of CCL2 mRNA]] (PMID 19225232)
- the compound inhibits the reaction [Glucose promotes the reaction [AGT protein results in increased expression of EGR1 mRNA]] (PMID 19225232)
- the compound inhibits the reaction [Glucose promotes the reaction [AGT protein results in increased expression of KLF10 mRNA]] (PMID 19225232)
- the compound inhibits the reaction [Glucose promotes the reaction [AGT protein results in increased expression of LIF mRNA]] (PMID 19225232)
- the compound inhibits the reaction [Glucose promotes the reaction [AGT protein results in increased phosphorylation of JAK2 protein]] (PMID 15677497)
- the compound binds to and results in decreased activity of AGTR1 protein (PMID 28973481)
- Fluvastatin promotes the reaction [[the compound co-treated with benazepril] results in decreased expression of APOB protein] (PMID 20671225)
- [the compound co-treated with benazepril] results in decreased expression of APOB protein (PMID 20671225)
- [Bezafibrate co-treated with Enalapril co-treated with Dipyridamole co-treated with Atorvastatin co-treated with the compound] results in decreased expression of APOE protein (PMID 19603250)
- the compound inhibits the reaction [sodium arsenite results in increased secretion of CCL2 protein] (PMID 28973481)
- the compound inhibits the reaction [sodium arsenite results in increased secretion of CXCL8 protein] (PMID 28973481)
- CYP2C9 polymorphism affects the metabolism of the compound (PMID 34998819)
- CYP3A5 gene affects the susceptibility to the compound (PMID 22149319)
- the compound inhibits the reaction [sodium arsenite results in increased secretion of ICAM1 protein modified form] (PMID 28973481)
- the compound inhibits the reaction [CHOP protocol results in increased expression of NPPB protein] (PMID 16247790)
- [benazepril co-treated with the compound] results in increased activity of REN protein (PMID 10836730)
- the compound inhibits the reaction [sodium arsenite results in increased expression of SELE protein] (PMID 28973481)
- the compound inhibits the reaction [SLC22A9 protein results in increased uptake of estrone sulfate] (PMID 17132213)
- [benazepril co-treated with the compound] results in increased expression of SOD1 protein (PMID 20445533)
- [benazepril co-treated with the compound] results in decreased expression of TGFB1 protein (PMID 18390891)

Effects on cell and tissue processes:
- the compound affects glutathione metabolic process, in Hepatocytes, Cell Line, Tumor (PMID 26921665)
- [the compound affects glutathione metabolic process] which results in decreased abundance of Glutathione, in Hepatocytes, Cell Line, Tumor (PMID 26921665)
- the compound inhibits the reaction [sodium arsenite results in increased monocyte activation], in Human Umbilical Vein Endothelial Cells, Monocytes (PMID 28973481)
- the compound inhibits the reaction [sodium arsenite results in increased positive regulation of angiotensin-activated signaling pathway], in Human Umbilical Vein Endothelial Cells (PMID 28973481)
- the compound inhibits the reaction [sodium arsenite results in increased positive regulation of heterotypic cell-cell adhesion], in Human Umbilical Vein Endothelial Cells, Monocytes (PMID 28973481)
- the compound inhibits the reaction [sodium arsenite results in increased positive regulation of reactive oxygen species biosynthetic process], in Human Umbilical Vein Endothelial Cells (PMID 28973481)
- [Amlodipine co-treated with the compound] promotes the reaction [Hydrochlorothiazide results in decreased regulation of blood pressure], in Cardiovascular System (PMID 20517471)
- [Hydrochlorothiazide co-treated with Amlodipine] promotes the reaction [the compound results in decreased regulation of blood pressure], in Cardiovascular System (PMID 20517471)
- [Hydrochlorothiazide co-treated with the compound] promotes the reaction [Amlodipine results in decreased regulation of blood pressure], in Cardiovascular System (PMID 20517471)
- [Hydrochlorothiazide co-treated with the compound] results in decreased regulation of blood pressure, in Cardiovascular System (PMID 15509131, 15978306)
- Hydrochlorothiazide promotes the reaction [the compound results in decreased regulation of blood pressure], in Blood Vessels (PMID 17142202)
- Indomethacin inhibits the reaction [the compound results in decreased regulation of blood pressure], in Cardiovascular System (PMID 12011663)
- [the compound co-treated with Hydrochlorothiazide] results in decreased regulation of blood pressure, in Cardiovascular System (PMID 21091220, 21728903)
- [the compound co-treated with Hydrochlorothiazide] results in increased regulation of blood pressure, in Cardiovascular System (PMID 19384192)
- the compound results in decreased regulation of blood pressure, in Cardiovascular System (PMID 11602816, 12011663, 12361194)
- the compound results in decreased regulation of blood pressure, in Blood Vessels (PMID 17142202)
- Indomethacin inhibits the reaction [the compound results in increased renal sodium excretion], in Kidney (PMID 9853274)
- the compound results in increased renal sodium excretion, in Kidney (PMID 9853274)

Compound: Valsartan (MeSH D000068756)
